Regulon: FruR regulon
Species: Psychromonas sp. CNPT3
Database: RegPrecise 3
Biological process: Fructose utilization
Effector: Fructose-1-phosphate; Fructose-1,6-diphosphate
Regulator family: LacI
Regulator locus tag: PCNPT3_02230
Regulog: FruR - Psychromonadaceae/Aeromonadales
Regulator type: Transcription factor
Regulation mode: repressor
Size: 4 genes in 2 operons
Method: comparative genomics reconstruction; positions are relative to the first gene's start codon

Regulated operons:
- fruR. Sites: ACTGAATCGTTTCAGC at -187 (score 5.2); GCTGAAACCTTTCAGC at -123 (score 5). Genes: fruR (PCNPT3_02230): Fructose operon transcriptional regulator FruR, LacI family.
- fruB-fruK-fruA. Sites: GCTGAAAGGTTTCAGC at -107 (score 5.2); GCTGAAACGATTCAGT at -43 (score 5.5). Genes: fruB (PCNPT3_02235): Fructose-specific phosphocarrier protein HPr (EC 2.7.1.69) / PTS system, fructose-specific IIA component (EC 2.7.1.69); fruK (PCNPT3_02240): 1-phosphofructokinase (EC 2.7.1.56); fruA (PCNPT3_02245): PTS system, fructose-specific IIB component (EC 2.7.1.69) / PTS system, fructose-specific IIC component (EC 2.7.1.69).
